MNXR141470: alpha-glucosidase

Reaction: D-maltose (MNXM1106000) + 2 L-ascorbate (MNXM727871) = 2 2-O-alpha-D-Glucopyranosyl-L-ascorbic acid (MNXM164153) + 2 H2O (WATER)
Not balanced or not checked.
EC numbers: 3.2.1.20 (alpha-glucosidase)

The same reaction in each source database:
- SABIO-RK 11343: Maltose + 2 L-Ascorbate = 2 H2O + 2 2-O-alpha-D-Glucopyranosyl-L-ascorbic acid
